Type: protein
Organism: Homo sapiens

Curated causal relations that act on it:
- all-trans-retinoic acid (small molecule) represses the expression of [this protein] (indirect).
  Evidence (PMID 9792724; Homo sapiens): Retinoic acid mediates down-regulation of the alpha-fetoprotein gene through decreased expression of hepatocyte nuclear factors. The levels of HNF1 and HNF4 mRNA were also decreased following RA treatment.

Regulated entity: HNF4G
Identifier: Q14541
Protein name: Hepatocyte nuclear factor 4-gamma